Schematic showing position of air puffer and recording electrodes with a simplified representation of the neural pathway involved in R1 and R2 components of the blink reflex
Pharmacology of reflex blinks in the rat: a novel model for headache research. M. G. Jones, et al. J Headache Pain. 2016;17(1):96. PMC5074984, F1

Schematic showing position of air puffer and recording electrodes with a simplified representation of the neural pathway involved in R1 and R2 components of the blink reflex. Afferent signals from sensory fibres innervating the cornea and the skin at the palpebral margin travel via the supraorbital nerve (1st division of trigeminal nerve) and trigeminal ganglion to the brainstem. Efferent signals generating the blink response travel in fibres of the facial nerve (cranial VII) from its motor nucleus to the orbicularis oculi muscles
